Published model iRS1563: Alanine, aspartate and glutamate metabolism
Organism: Zea mays
20 reactions and 40 genes.
The model file names no subsystems; reactions are grouped by the subsystem or pathway that their identifiers have in BiGG, VMH, KEGG or MetaCyc, so a group may be only a fragment of its pathway.

reaction | equation | compartment | EC | gene rule | PMID
Carbon-dioxide:ammonia ligase (ADP-forming,carbamate-phosphorylating) | H2O + 2 ATP + CO2 + NH3 ⇌ 2 ADP + Orthophosphate + 5 H+ + Carbamoyl phosphate | cytoplasm | - | (LOC103638375 [GRMZM2G027860] or LOC103638467 [GRMZM2G135236] or LOC103638375 [GRMZM2G027860] or LOC103638467 [GRMZM2G135236] or GRMZM2G177107 or LOC103638375 [GRMZM2G027860] or LOC103638467 [GRMZM2G135236] or LOC103638467 [GRMZM2G135236] or LOC103638375 [GRMZM2G027860] or LOC103638375 [GRMZM2G027860] or LOC103641553 [GRMZM2G037335]) or (LOC542052 [GRMZM2G006894] or LOC542048 [GRMZM2G019404] or LOC542052 [GRMZM2G006894] or LOC542048 [GRMZM2G019404] or LOC542052 [GRMZM2G006894] or LOC542052 [GRMZM2G006894] or LOC100502231 [GRMZM2G035520] or LOC100216710 [GRMZM2G104325] or LOC542052 [GRMZM2G006894] or LOC542052 [GRMZM2G006894] or LOC100502231 [GRMZM2G035520]) or (GRMZM2G329636 and GRMZM2G329636) or LOC100382477 [GRMZM2G017305] or AC220999.3_FG006 [AC220999_DOT_3_FG006] | -
L-Glutamine amidohydrolase | H2O + L-Glutamine ⇌ NH3 + L-Glutamate | cytoplasm | - | - | -
L-Glutamate:NAD+ oxidoreductase (deaminating) | H2O + NAD+ + L-Glutamate + H+ ⇌ NADH + NH3 + 2-Oxoglutarate | cytoplasm | - | LOC100284704 [GRMZM2G102404] or LOC100280755 [GRMZM2G037379] | -
L-Alanine:2-oxoglutarate aminotransferase | 2-Oxoglutarate + L-Alanine ⇌ Pyruvate + L-Glutamate | cytoplasm | - | - | -
L-glutamate 1-carboxy-lyase (4-aminobutanoate-forming) | L-Glutamate + H+ → CO2 + 4-Aminobutanoate | cytoplasm | - | ((AC191387.3_FG009 [AC191387_DOT_3_FG009] or AC191387.3_FG009 [AC191387_DOT_3_FG009]) or (LOC100381818 [GRMZM2G145595] or LOC100383599 [GRMZM2G152958])) or (LOC100192900 [GRMZM2G165176] or (LOC541781 [GRMZM2G015132] and LOC541781 [GRMZM2G015132] and LOC103644210 [GRMZM2G082664])) | -
L-Aspartate:2-oxoglutarate aminotransferase | 2-Oxoglutarate + L-Aspartate ⇌ L-Glutamate + Oxaloacetate | cytoplasm | - | LOC101202696 [GRMZM2G085474] or (GRMZM2G062029 or GRMZM2G062029 or GRMZM2G062029) | -
(S)-1-pyrroline-5-carboxylate:NADP+ oxidoreductase | NADPH + L-Glutamate + 3 H+ → 2 H2O + NADP+ + (S)-1-Pyrroline-5-carboxylate | cytoplasm | - | LOC100272556 [GRMZM2G130375] or GRMZM2G032496 | -
4-Aminobutanoate:2-oxoglutarate aminotransferase | L-Glutamate + Succinate semialdehyde → 2-Oxoglutarate + 4-Aminobutanoate | cytoplasm | - | - | -
L-Alanine:2-oxoglutarate aminotransferase | 2-Oxoglutarate + L-Alanine ⇌ Pyruvate + L-Glutamate | plastid | - | LOC103635678 [GRMZM2G097457] | -
L-Glutamate:ammonia ligase (ADP-forming) | ATP + NH3 + L-Glutamate ⇌ ADP + Orthophosphate + L-Glutamine | plastid | - | (LOC606466 [GRMZM2G152686] or LOC542177 [GRMZM2G003883] or LOC542177 [GRMZM2G003883] or LOC100282820 [GRMZM2G004534] or LOC542177 [GRMZM2G003883] or LOC542177 [GRMZM2G003883] or LOC100283899 [GRMZM2G008714] or LOC606466 [GRMZM2G152686] or LOC542177 [GRMZM2G003883] or LOC100283452 [GRMZM2G150098] or LOC606466 [GRMZM2G152686] or LOC542177 [GRMZM2G003883] or LOC100282820 [GRMZM2G004534] or LOC542177 [GRMZM2G003883] or LOC542177 [GRMZM2G003883] or LOC542177 [GRMZM2G003883] or LOC100283899 [GRMZM2G008714] or LOC606466 [GRMZM2G152686] or LOC542177 [GRMZM2G003883] or LOC100283452 [GRMZM2G150098]) or (LOC542177 [GRMZM2G003883] or LOC542177 [GRMZM2G003883]) | -
L-Aspartate:2-oxoglutarate aminotransferase | 2-Oxoglutarate + L-Aspartate ⇌ L-Glutamate + Oxaloacetate | plastid | - | LOC778431 [GRMZM2G375504] | -
L-Alanine:glyoxylate aminotransferase | L-Alanine + Glyoxylate → Pyruvate + Glycine | cytoplasm | - | LOC100193614 [GRMZM2G427097] | -
L-aspartate:ammonia ligase (AMP-forming) | ATP + NH3 + L-Aspartate + H+ ⇌ Diphosphate + AMP + L-Asparagine | cytoplasm | - | LOC542549 [GRMZM2G057000] | -
Succinate-semialdehyde:NADP+ oxidoreductase | H2O + NADP+ + Succinate semialdehyde ⇌ NADPH + Succinate + 2 H+ | cytoplasm | - | LOC100273311 [GRMZM2G094712] or LOC100273311 [GRMZM2G094712] | -
L-Citrulline:L-aspartate ligase (AMP-forming) | ATP + L-Aspartate + L-Citrulline ⇌ Diphosphate + AMP + 2 H+ + N-(L-Arginino)succinate | cytoplasm | - | LOC100280333 [GRMZM2G107838] | -
2-(Nomega-L-arginino)succinate arginine-lyase (fumarate-forming) | N-(L-Arginino)succinate ⇌ L-Arginine + Fumarate | cytoplasm | - | GRMZM2G036634 | -
L-Glutamate:NAD+ oxidoreductase (deaminating) | H2O + NAD+ + L-Glutamate + H+ ⇌ NADH + NH3 + 2-Oxoglutarate | mitochondrion | - | LOC103653801 [GRMZM2G135132] and LOC103646212 [GRMZM2G089767] | -
L-Glutamate:NADP+ oxidoreductase (deaminating) | H2O + NADP+ + L-Glutamate + H+ ⇌ NADPH + NH3 + 2-Oxoglutarate | mitochondrion | - | LOC100280714 [GRMZM2G022563] or LOC100274137 [GRMZM2G007757] | -
L-Aspartate:2-oxoglutarate aminotransferase | 2-Oxoglutarate + L-Aspartate ⇌ L-Glutamate + Oxaloacetate | mitochondrion | - | LOC778431 [GRMZM2G375504] | -
L-Glutamate:ammonia ligase (ADP-forming) | ATP + NH3 + L-Glutamate ⇌ ADP + Orthophosphate + L-Glutamine | mitochondrion | - | LOC100282150 [GRMZM2G015295] | -

Genes: LOC103638375, LOC103638467, GRMZM2G177107, LOC103641553, LOC542052, LOC542048, LOC100502231, LOC100216710, GRMZM2G329636, LOC100382477, AC220999.3_FG006, LOC100284704, LOC100280755, LOC103653801, LOC103646212, LOC100280714, LOC100274137, LOC100282150, LOC606466, LOC542177, LOC100282820, LOC100283899, LOC100283452, LOC103635678, AC191387.3_FG009, LOC100381818, LOC100383599, LOC100192900, LOC541781, LOC103644210, LOC101202696, GRMZM2G062029, LOC778431, LOC100193614, LOC542549, LOC100272556, GRMZM2G032496, LOC100273311, GRMZM2G036634, LOC100280333